Protein pupylation in Bifidobacterium longum (strain NCC 2705)

Class: Protein modification

Member: Pup--protein ligase, gene pafA (BL1797), UniProt Q8G3G3, EC 6.3.1.19
  ATP + [prokaryotic ubiquitin-like protein]-L-glutamate + [protein]-L-lysine = ADP + phosphate + N(6)-([prokaryotic ubiquitin-like protein]-gamma-L-glutamyl)-[protein]-L-lysine.
  Function: Catalyzes the covalent attachment of the prokaryotic ubiquitin-like protein modifier Pup to the proteasomal substrate proteins, thereby targeting them for proteasomal degradation. This tagging system is termed pupylation. The ligation reaction involves the side-chain carboxylate of the C-terminal glutamate of Pup and the side-chain amino group of a substrate lysine.
  Evidence for the pathway: by sequence model
